Pathway figure: Low Bone Mineral Density in Hemophiliacs
Paper: Low Bone Mineral Density in Hemophiliacs. Jennifer Gebetsberger, et al. Front Med (Lausanne). 2022;9:794456. PMC8849249, F2
Automatic matches of the figure's words to Homo sapiens gene names (unchecked): LRP6, LRP5, CTNNB1
Automatic matches of the figure's words to Mus musculus gene names (unchecked): Lrp6, Lrp5, Ctnnb1

Caption: Signaling mechanisms with balance of bone formation and resorption in bone metabolism. The balance between bone formation and bone resorption is largely regulated by the Wnt/ β catenin pathway and the RANK/RANKL/OPG axis. Wnt protein binds to its co-receptors Frizzled and LRP5/6 on the surface of osteoblasts, which leads to the stabilization and accumulation of β-catenin in the cytoplasm, before it translocates to the nucleus where it regulates target genes and induces bone formation. This pathway can be inhibited by sclerostin and members of the Dkk protein family. RANKL binds to its receptor RANK, which is expressed on pre-osteoclasts. This induces the activation of several transcription factors and in turn osteoclast differentiation and maturation. OPG, which is a soluble decoy receptor and also secreted by osteoblasts, can bind to RANKL and thereby inhibits bone resorption. Under physiological conditions, OPG and RANKL are in equilibrium and preserve bone homeostasis. Several proinflammatory cytokines and growth factors (white boxes) stimulate and upregulate RANKL expression and mediate osteoclast maturation and activation. The metabolic state of the bone is reflected by its biochemical products, which also serve as bone turnover markers for either bone formation or resorption. b-ALP, bone-specific alkaline phosphatase; CTX-1, carboxy-terminal cross-linking telopeptides of type I collagen; Dkk, Dickkopf; IL, interleukin; LRP, low-density lipoprotein receptor-related protein; M-CSF, macrophage colony-stimulating factor; NTX-1, amino-terminal cross-linking telopeptides of type I collagen; OC, osteocalcin; OPG, osteoprotegerin; PICP, procollagen type 1 carboxy-terminal propeptide; PINP, procollagen type 1 amino-terminal propeptide; RANK, receptor activator of nuclear factor-kappa B; RANKL, receptor activator of nuclear factor-kappa B ligand; TGF-β, transforming growth factor β; TNF-α, tumor necrosis factor α; TRACP-5b, tartrate-resistant acid phosphatase 5b; Wnt, wingless related integration site. Adapted from references (, ).
